teroxirone
Homo sapiens, Comparative Toxicogenomics Database, MeSH C028786

Teroxirone results in increased expression of protein:
- ALDH1A1, CD44, NANOG (PMID 29908167)
- CDKN1A, TP53 (PMID 23954467)

Teroxirone results in decreased expression of protein:
- BCL2, PCNA (PMID 23954467)

Teroxirone results in increased cleavage of protein:
- CASP3, PARP1 (PMID 23954467)

Interactions in context:
- aspartyl-glutamyl-valyl-aspartal inhibits the reaction [teroxirone results in increased cleavage of CASP3 protein] (PMID 23954467)
- [TP53 protein results in increased susceptibility to teroxirone] which results in increased cleavage of CASP3 protein (PMID 23954467)
- [teroxirone co-treated with aspartyl-glutamyl-valyl-aspartal] results in increased expression of CCNB1 protein (PMID 23954467)
- aspartyl-glutamyl-valyl-aspartal inhibits the reaction [teroxirone results in increased cleavage of PARP1 protein] (PMID 23954467)
- [TP53 protein results in increased susceptibility to teroxirone] which results in increased cleavage of PARP1 protein (PMID 23954467)
- TP53 protein results in increased susceptibility to teroxirone (PMID 23954467)

Effects on cell and tissue processes:
- teroxirone results in increased apoptotic process, in A549 Cells (PMID 23954467, 29908167)
- teroxirone results in increased apoptotic process, in Lung, Cell Line, Tumor (PMID 23954467, 29908167)
- [TP53 protein results in increased susceptibility to teroxirone] which results in increased apoptotic process, in Lung, Cell Line, Tumor (PMID 23954467)
- teroxirone results in decreased cell growth, in A549 Cells (PMID 23954467, 29908167)
- teroxirone results in decreased cell growth, in Lung, Cell Line, Tumor (PMID 23954467, 29908167)
- [TP53 protein results in increased susceptibility to teroxirone] which results in decreased cell growth, in Lung, Cell Line, Tumor (PMID 23954467)
- teroxirone results in decreased cell population proliferation, in A549 Cells (PMID 29908167)
- teroxirone results in decreased cell population proliferation, in Lung, Cell Line, Tumor (PMID 29908167)
- teroxirone results in decreased cellular response to DNA damage stimulus, in Lung, Cell Line, Tumor (PMID 23954467)
- teroxirone results in increased cellular response to DNA damage stimulus, in A549 Cells (PMID 23954467)
- aspartyl-glutamyl-valyl-aspartal inhibits the reaction [teroxirone results in decreased G0 to G1 transition], in A549 Cells (PMID 23954467)
- aspartyl-glutamyl-valyl-aspartal inhibits the reaction [teroxirone results in decreased G0 to G1 transition], in Lung, Cell Line, Tumor (PMID 23954467)
- teroxirone results in decreased G0 to G1 transition, in A549 Cells (PMID 23954467)
- teroxirone results in decreased G0 to G1 transition, in Lung, Cell Line, Tumor (PMID 23954467)
- [TP53 protein results in increased susceptibility to teroxirone] which results in decreased G0 to G1 transition, in Lung, Cell Line, Tumor (PMID 23954467)
- aspartyl-glutamyl-valyl-aspartal inhibits the reaction [teroxirone results in increased G2/M transition of mitotic cell cycle], in A549 Cells (PMID 23954467)
- aspartyl-glutamyl-valyl-aspartal inhibits the reaction [teroxirone results in increased G2/M transition of mitotic cell cycle], in Lung, Cell Line, Tumor (PMID 23954467)
- teroxirone results in increased G2/M transition of mitotic cell cycle, in A549 Cells (PMID 23954467)
- teroxirone results in increased G2/M transition of mitotic cell cycle, in Lung, Cell Line, Tumor (PMID 23954467)
- aspartyl-glutamyl-valyl-aspartal inhibits the reaction [teroxirone results in increased negative regulation of mitotic cell cycle], in A549 Cells (PMID 23954467)
- aspartyl-glutamyl-valyl-aspartal inhibits the reaction [teroxirone results in increased negative regulation of mitotic cell cycle], in Lung, Cell Line, Tumor (PMID 23954467)
- teroxirone results in increased negative regulation of mitotic cell cycle, in A549 Cells (PMID 23954467)
- teroxirone results in increased negative regulation of mitotic cell cycle, in Lung, Cell Line, Tumor (PMID 23954467)
- teroxirone results in decreased release of cytochrome c from mitochondria, in Lung, Cell Line, Tumor (PMID 23954467)
- teroxirone results in increased release of cytochrome c from mitochondria, in A549 Cells (PMID 23954467)
